Relations of Homo sapiens NKX3-1 in Comparative Toxicogenomics Database, through Pathway Commons
Pathway Commons computed the links between genes from records about chemicals. Many just mean that two genes share a chemical or a treatment in the cited papers.

NKX3-1 has its expression controlled by AR [PMID 16603237, 17131305, 17303007]; ESR2 [PMID 17131305]; TGFB1 [PMID 30165855]; TP53 [PMID 17202838]; UXT [PMID 19318562].
NKX3-1 is affected by 17beta-estradiol [PMID 17131305, 30165855, 31614463]; 17beta-hydroxy-17-methylestra-4,9,11-trien-3-one [PMID 11751618, 12711008, 16603237, 17010675, 17131305, 17202838 and 3 more]; 17beta-hydroxy-5alpha-androstan-3-one [PMID 12711008, 16603237, 17131305, 29581250]; 2,4-Dihydroxybenzophenone [PMID 33684284]; 2-(2-amino-3-methoxyphenyl)chromen-4-one [PMID 17131305]; 2-palmitoylglycerol [PMID 37199045]; 5-aza-2'-deoxycytidine [PMID 18174752]; 9-cis-retinoic acid [PMID 16763719]; Copper [PMID 30911355]; Delta(9)-tetrahydrocannabinol [PMID 29691375]; Licochalcone B [PMID 33647349]; N(alpha)-methyl-L-tryptophan [PMID 31054353]; Resveratrol [PMID 18586690, 22700762, 25297617]; S-(1,2-dichlorovinyl)-L-cysteine [PMID 35811015]; Zinc deficiency [PMID 18593933]; aflatoxin B1 [PMID 22100608]; all-trans-retinoic acid [PMID 16817226, 31600526]; androgen [PMID 16817226, 17202838]; aristolochic acid A [PMID 33212167]; benzo[a]pyrene [PMID 27901495]; benzo[a]pyrene diol epoxide I [PMID 19150397]; bicalutamide [PMID 11751618, 15638997, 28500234, 29462692]; bisphenol A [PMID 23146750, 30951980]; butanal [PMID 26079696]; cadmium dichloride [PMID 11751618].
NKX3-1 is affected by celastrol [PMID 17010675]; chelator [PMID 30911355]; cisplatin [PMID 19561079]; crocidolite asbestos [PMID 18687144, 24160326, 25351596, 25757056]; curcumin [PMID 17303007, 18719366]; daidzein [PMID 16865672]; dapsone [PMID 21440447]; diethylstilbestrol [PMID 36621641]; difenoconazole [PMID 12711008]; dipotassium bis[mu-tartrato(4-)]diantimonate(2-) trihydrate [PMID 29462692]; doxorubicin [PMID 29803840]; enzalutamide [PMID 29581250, 32184358]; equol [PMID 16865672]; fentin acetate [PMID 12711008]; flufenamic acid [PMID 10537180]; flutamide [PMID 17303007]; fulvestrant [PMID 17131305]; gedunin [PMID 17010675]; genistein [PMID 15378649, 16865672]; indometacin [PMID 16984733]; iron dichloride [PMID 35984750]; isoflavones [PMID 17374662]; lipopolysaccharide [PMID 35811015]; methylisothiazolinone [PMID 31629900]; methylmercury chloride [PMID 28001369].
NKX3-1 is affected by mibolerone [PMID 10537180]; niclosamide [PMID 28500234]; paracetamol [PMID 21420995, 29067470]; piroxicam [PMID 10537180]; quercetin [PMID 11238180, 25380086]; silicon dioxide [PMID 25351596]; sirtinol [PMID 22495798]; tert-butyl hydroperoxide [PMID 15336504]; tetramethrin [PMID 12711008]; triclosan [PMID 30510588]; urethane [PMID 28818685]; valproic acid [PMID 21427059, 23179753, 24935251, 25192806].
NKX3-1 is in a complex with AR; KDM3A; UXT.